[Wnt protein] O-palmitoleoyl transferase
Rhea reaction RHEA:45336

Enzyme classification: EC 2.3.1.250, [Wnt protein] O-palmitoleoyl transferase
Equation: [Wnt protein]-L-serine + (9Z)-hexadecenoyl-CoA = [Wnt protein]-O-(9Z)-hexadecenoyl-L-serine + CoA
Left side:
- [Wnt protein]-L-serine: GENERIC:11170; reactive part L-serine residue (CHEBI:29999)
- (9Z)-hexadecenoyl-CoA [palmitoleoyl-CoA(4−)]: CHEBI:61540; formula C37H60N7O17P3S, charge -4; SMILES CCCCCC/C=C\CCCCCCCC(=O)SCCNC(=O)CCNC(=O)[C@H](O)C(C)(C)COP(=O)([O-])OP(=O)([O-])OC[C@H]1O[C@@H](n2cnc3c(N)ncnc32)[C@H](O)[C@@H]1OP(=O)([O-])[O-]
Right side:
- [Wnt protein]-O-(9Z)-hexadecenoyl-L-serine: GENERIC:11171; reactive part O-[(9Z)-hexadecenoyl]serine residue (CHEBI:85189)
- CoA [coenzyme A(4−)]: CHEBI:57287; formula C21H32N7O16P3S, charge -4; SMILES CC(C)(COP(=O)([O-])OP(=O)([O-])OC[C@H]1O[C@@H](n2cnc3c(N)ncnc32)[C@H](O)[C@@H]1OP(=O)([O-])[O-])[C@@H](O)C(=O)NCCC(=O)NCCS
Reaction SMILES (left to right): *N[C@@H](CO)C(*)=O.CCCCCC/C=C\CCCCCCCC(=O)SCCNC(=O)CCNC(=O)[C@H](O)C(C)(C)COP(=O)([O-])OP(=O)([O-])OC[C@H]1O[C@@H](N2C=NC3=C2N=CN=C3N)[C@H](O)[C@@H]1OP(=O)([O-])[O-]>>*N[C@@H](COC(=O)CCCCCCC/C=C\CCCCCC)C(*)=O.CC(C)(COP(=O)([O-])OP(=O)([O-])OC[C@H]1O[C@@H](N2C=NC3=C2N=CN=C3N)[C@H](O)[C@@H]1OP(=O)([O-])[O-])[C@@H](O)C(=O)NCCC(=O)NCCS
Status: approved, chemically balanced.
Gene Ontology function: GO:1990698 palmitoleoyltransferase activity
Cross-references: MetaCyc RXN-16481; KEGG R11201

Enzymes curated in Swiss-Prot (6 proteins, 6 organisms):
- Mus musculus (Mouse): Porcn, Protein-serine O-palmitoleoyltransferase porcupine (Q9JJJ7; experimental; PMID:17141155, PMID:24798332)
- Anopheles gambiae (African malaria mosquito): por, Protein-serine O-palmitoleoyltransferase porcupine (Q7Q3N5; by similarity)
- Caenorhabditis briggsae: mom-1, Protein-serine O-palmitoleoyltransferase porcupine (A8WZ09; by similarity)
- Caenorhabditis elegans: mom-1, Protein-serine O-palmitoleoyltransferase porcupine (Q22329; by similarity)
- Drosophila melanogaster (Fruit fly): por, Protein-serine O-palmitoleoyltransferase porcupine (Q9VWV9; by similarity)
- Homo sapiens (Human): PORCN, Protein-serine O-palmitoleoyltransferase porcupine (Q9H237; by similarity)

Literature: PMID:24292069, PMID:17141155, PMID:24798332, PMID:25451226
